# F-type H+-transporting ATPase subunit f
KEGG ortholog K02139
Symbol: ATPeFF, ATP17

## Pathways
* Oxidative phosphorylation (map00190)
* Metabolic pathways (map01100)

## Modules
* F-type ATPase, eukaryotes (M00158)

## Genes in model organisms
* Saccharomyces cerevisiae (budding yeast): ATP17
* Schizosaccharomyces pombe (fission yeast): atp17

## Cross-references
* TC: 3.A.2.1
